A drug

Properties
Formula: C19H19F2NO2
Exact mass: 331.1384
Mol weight: 331.36

Efficacy
Anti-inflammatory

The drug described above: Flazalone (USAN)
KEGG drug D04189

Cross-references
CAS: 21221-18-1
PubChem: 47206135
LigandBox: D04189
J-GLOBAL: J12.820A
